Automatic matches of the figure's words to Homo sapiens gene names (unchecked): WAS, MAK, ALK, MTOR, GMPS, TH, SACK1D
Automatic matches of the figure's words to Mus musculus gene names (unchecked): Was, Mak, Alk, Cor, Mtor, Gmps, Th, Sack1d

Caption: (A). KEGG pathway enrichment analysis of potential target mRNAs. (B). Venn Diagram of GSE81873 and GSE27651. (C). Identified target mRNAs and miRNA-mRNA regulatory network.
Paper: miRNA-142-3p functions as a potential tumor suppressor directly targeting FAM83D in the development of ovarian cancer. Guangyu Gao, et al. Aging (Albany NY). 2022 Apr 30;14(8):3387-3399. PMC9085228, F3
Pathway figure: miRNA-142-3p functions as a potential tumor suppressor directly targeting FAM83D in the development of ovarian cancer
